iEC1368_DH5a: Sulfite metabolism
Organism: Escherichia coli DH5[alpha]
1 reaction and 1 gene.
The model file names no subsystems; reactions are grouped by the subsystem or pathway that their identifiers have in BiGG, VMH, KEGG or MetaCyc, so a group may be only a fragment of its pathway.

1. Cyanide sulfurtransferase (CYANST), EC 2.8.1.1
   Hydrogen cyanide + Thiosulfate => H+ + Sulfite + Thiocyanate  (cytosol)
   Genes: GlpE